MNXR159429: 2-lysophosphatidylethanolamine O-acyl transferase (18:0/18:3(6Z,9Z,12Z))

Reaction: Phosphatidylethanolamine(18:0/18:3(6Z,9Z,12Z)) (MNXM1093871) + CoA (MNXM727276) = (6Z,9Z,12Z)-octadecatrienoyl-CoA (MNXM1104071) + 1-octadecanoyl-sn-glycero-3-phosphoethanolamine (MNXM722840)
Not balanced or not checked.
Compounds:
- Phosphatidylethanolamine(18:0/18:3(6Z,9Z,12Z)) (MNXM1093871; biggM:pe180183n6)
- CoA (MNXM727276; chebi:57287), C21H32N7O16P3S, charge -4, SMILES CC(C)(COP(=O)([O-])OP(=O)([O-])OC[C@H]1O[C@@H](N2C=NC3=C2N=CN=C3N)[C@H](O)[C@@H]1OP(=O)([O-])[O-])[C@@H](O)C(=O)NCCC(=O)NCCS
- (6Z,9Z,12Z)-octadecatrienoyl-CoA (MNXM1104071; chebi:57363), C39H60N7O17P3S, charge -4, SMILES CCCCC/C=C\C/C=C\C/C=C\CCCCC(=O)SCCNC(=O)CCNC(=O)[C@H](O)C(C)(C)COP(=O)([O-])OP(=O)([O-])OC[C@H]1O[C@@H](N2C=NC3=C2N=CN=C3N)[C@H](O)[C@@H]1OP(=O)([O-])[O-]
- 1-octadecanoyl-sn-glycero-3-phosphoethanolamine (MNXM722840; chebi:75036), C23H48NO7P, charge 0, SMILES CCCCCCCCCCCCCCCCCC(=O)OC[C@@H](O)COP(=O)([O-])OCC[NH3+]

The same reaction in each source database:
- BiGG LPEAT_STC_GLNA_sn2_c (2-lysophosphatidylethanolamine O-acyl transferase (18:0/18:3(6Z,9Z,12Z))): Coenzyme A + Phosphatidylethanolamine(18:0/18:3(6Z,9Z,12Z)) = Gamma-linolenoyl-CoA + 1-Acyl-sn-glycero-3-phosphoethanolamine (n-C18:0)
